ITPK1 (Homo sapiens): relations recorded in HumanCyc
Pathway Commons derived these pairs by rule from the database's reactions. Any PMIDs belong to those reactions, and may not test the pair.

ITPK1 controls consumption of myo-inositol 1,3,4,6-tetrakisphosphate(8-) [PMID 11909533].